One subsystem of Kim2021 - Development of a Genome-Scale Metabolic Model and Phenome Analysis of the Probiotic Escherichia coli Strain Nissle 1917 (BioModels BIOMD0000001062), a genome-scale metabolic model of Escherichia coli: 13 reactions and 15 genes.
The model assigns no subsystems; reactions are grouped by the KEGG pathway of their KEGG reaction, so a group may be only a fragment of its pathway.

1. 4-amino-4-deoxychorismate synthase, EC 2.6.1.85
   Chorismate + L-Glutamine → 4-amino-4-deoxychorismate + L-Glutamate  (cytosol)
   Genes: pabB and pabA

2. 4-aminobenzoate synthase, EC 4.1.3.38
   4-amino-4-deoxychorismate → 4-Aminobenzoate + H+ + Pyruvate  (cytosol)
   Genes: pabC or ubiC

3. Dihydropteroate synthase, EC 2.5.1.15
   4-Aminobenzoate + 6-hydroxymethyl-dihydropterin pyrophosphate → Dihydropteroate + Diphosphate  (cytosol)
   Genes: folP

4. Dihydrofolate synthase, EC 6.3.2.12, 6.3.2.17
   Dihydropteroate + ATP + L-Glutamate → ADP + 7,8-Dihydrofolate + H+ + Phosphate  (cytosol)
   Genes: folC

5. Dihydrofolate reductase, EC 1.5.1.3
   7,8-Dihydrofolate + H+ + Nicotinamide adenine dinucleotide phosphate - reduced ⇌ Nicotinamide adenine dinucleotide phosphate + 5,6,7,8-Tetrahydrofolate  (cytosol)
   Genes: folM or folA

6. Dihydroneopterin triphosphate pyrophosphatase, EC 3.6.1.67
   2-Amino-4-hydroxy-6-(erythro-1,2,3-trihydroxypropyl)dihydropteridine triphosphate + H2O → Dihydroneopterin monophosphate + H+ + Diphosphate  (cytosol)
   Genes: nudB or mutT

7. Dihydroneopterin monophosphate dephosphorylase, EC 3.6.1.-
   Dihydroneopterin monophosphate + H2O → Dihydroneopterin + Phosphate  (cytosol)

8. Dihydroneopterin aldolase reversible, EC 4.1.2.25
   Dihydroneopterin ⇌ 6-hydroxymethyl dihydropterin + Glycolaldehyde  (cytosol)
   Genes: folB

9. 6-hydroxymethyl-dihydropterin pyrophosphokinase, EC 2.7.6.3
   6-hydroxymethyl dihydropterin + ATP → 6-hydroxymethyl-dihydropterin pyrophosphate + AMP + H+  (cytosol)
   Genes: folK

10. 6-carboxy-5,6,7,8-tetrahydropterin synthase, EC 4.1.2.50
   2-Amino-4-hydroxy-6-(erythro-1,2,3-trihydroxypropyl)dihydropteridine triphosphate + H2O → Acetaldehyde + 6-carboxy-5,6,7,8-tetrahydropterin + H+ + Inorganic triphosphate  (cytosol)
   Genes: queD

11. 7-deaza-7-carboxyguanine synthase, EC 4.3.99.3
   6-carboxy-5,6,7,8-tetrahydropterin + H+ → 7-deaza-7-carboxyguanine + Ammonium  (cytosol)

12. 7-cyano-7-carbaguanine synthase, EC 6.3.4.20
   7-deaza-7-carboxyguanine + ATP + Ammonium → 7-cyano-7-carbaguanine + ADP + H2O + H+ + Phosphate  (cytosol)
   Genes: queC

13. 7-cyano-7-deazaguanine reductase, EC 1.7.1.13
   3 H+ + 2 Nicotinamide adenine dinucleotide phosphate - reduced + 7-cyano-7-carbaguanine → 7-aminomethyl-7-deazaguanine + 2 Nicotinamide adenine dinucleotide phosphate  (cytosol)
   Genes: queF

Genes: folK, pabB, pabA, pabC, ubiC, folC, folP, nudB, mutT, folM, folA, queC, queF, queD, folB

Subsystem: Folate biosynthesis